Escherichia coli K-12 MG1655: enzymatic reactions outside pathways, EC 3.1 (part 1 of 3)

Source: EcoCyc

Reactions (part 1 of 3):
- H2O + Tapglu-Me => methanol + Tapglu (EC 3.1.1; MCPTAP-RXN)
   enzyme: protein-glutamate methylesterase, encoded by cheB (b1883); evidence: experimental, PMID 6384215
- H2O + CheY-Pasp => phosphate + chemotaxis protein CheY + H+ (EC 3.1.3; CHEYDEPHOS-RXN)
   enzyme: protein phosphoaspartate phosphatase, encoded by cheZ (b1881); evidence: experimental, PMID 17998207. Note: CheZ displays strong positive cooperativity with respect to CheY-phosphate (Hill coefficient of 2.1; K0.5 = 0.8 µM; kcat = 4.9 s^-1) [PMID 17998207]
- H2O + Targlu-Me => methanol + Targlu (EC 3.1.1; MCPTAR-RXN)
   enzyme: protein-glutamate methylesterase, encoded by cheB (b1883); evidence: experimental, PMID 10485883, 392505
- H2O + a phosphorylated isocitrate dehydrogenase => an isocitrate dehydrogenase + phosphate (EC 3.1.3; DEPHOSICITDEHASE-RXN)
   enzyme: isocitrate dehydrogenase phosphatase, encoded by aceK (b4016); cofactors: Mn2+; activated by 2-oxoglutarate, ATP, ADP, AMP, 3-phospho-D-glycerate, pyruvate, isocitrate, oxaloacetate, phosphoenolpyruvate; inhibited by NADPH (competitive); Km a phosphorylated isocitrate dehydrogenase 0.6 µM, a phosphorylated isocitrate dehydrogenase 0.376 µM, a phosphorylated isocitrate dehydrogenase 11.3 µM, a phosphorylated isocitrate dehydrogenase 0.4 µM; kcat a phosphorylated isocitrate dehydrogenase 122.6 /s; evidence: experimental, PMID 6292732, 6329757, 8702587, 10625615, 20505668, 25272278, 27528271, 30311020, 31235769. Note: The phosphatase reaction requires the presence of either ATP or ADP [PMID 6292732]. The Km for ATP in the phosphatase reaction is 6 µM [PMID 8702587]. Isocitrate "activates" the phosphatase activity by binding to the active site of dephospho-IDH and thereby preventing product inhibition [PMID 10625615].  Phosphatase activity of AceK is higher in the presence of two Mn2+ ions than in the presence of one Mng2+ ion in the active site [PMID 31235769].
- ArcB-N-phospho-L-histidine-717 + H2O => sensor histidine kinase ArcB + phosphate (EC 3.1.3; RXN0-312)
   enzyme: phosphohistidine phosphatase, encoded by sixA (b2340); evidence: experimental, PMID 9489669, 10734219
- H2O + Trgglu-Me => methanol + Trgglu (EC 3.1.1; MCPTRG-RXN)
   enzyme: protein-glutamate methylesterase, encoded by cheB (b1883); evidence: experimental, PMID 392505
- a protein-L-tyrosine phosphate + H2O => phosphate + a [protein]-L-tyrosine (EC 3.1.3.48; PROTEIN-TYROSINE-PHOSPHATASE-RXN)
   enzyme: protein-tyrosine phosphatase, encoded by pphB (b2734), pphA (b1838); evidence: experimental, PMID 9130712
   enzyme: protein-tyrosine phosphatase, encoded by wzb (b2061); evidence: experimental, PMID 10348860, 23543749
   enzyme: phosphotyrosine-protein phosphatase, encoded by etp (b0982); evidence: experimental, PMID 11090276, 12657060
- H2O + a [protein]-L-glutamate-O5-methyl-ester => a [protein]-α-L-glutamate + methanol + H+ (EC 3.1.1.61; MCPMETEST-RXN)
   enzyme: protein-glutamate methylesterase, encoded by cheB (b1883); inhibited by a sulfhydryl reagent; evidence: experimental, PMID 392505
- Npr-N-phospho-L-histidine + H2O => phosphorelay protein NPr + phosphate (EC 3.1.3; RXN0-7395)
   enzyme: phosphohistidine phosphatase, encoded by sixA (b2340); evidence: experimental, PMID 33199374
- DNA-binding transcriptional dual regulator PhoB-phosphorylated + H2O => DNA-binding transcriptional dual regulator PhoB + phosphate + H+ (EC 3.1.3; RXN0-7329)
   enzyme: protein-phosphoaspartate phosphatase, encoded by phoR (b0400); evidence: experimental, PMID 28512092, 12533489
- a [protein] (L-serine/L-threonine) phosphate + H2O => a [protein]-(L-serine/L-threonine) + phosphate (EC 3.1.3.16; 3.1.3.16-RXN)
   enzyme: protein-serine/threonine phosphatase, encoded by pphA (b1838), pphB (b2734); evidence: experimental, PMID 9130712
   enzyme: protein-serine/threonine phosphatase, encoded by pphC (b2072); cofactors: Mn2+; evidence: experimental, PMID 29967116. Note: Kinetic parameters were measured with the generic phosphatase substrate pNPP: Km = 212 µM, Vmax = 99.85 pmol/min/µg; Kcat = 0.093 s^-1 [PMID 29967116].
- H2O + Tsrglu-Me => methanol + Tsrglu (EC 3.1.1; MCPTSR-RXN)
   enzyme: protein-glutamate methylesterase, encoded by cheB (b1883); evidence: experimental, PMID 392505, 2033064
- dodecyl sulfate + H2O => 1-dodecanol + sulfate + H+ (EC 3.1.6.21; RXN-15761)
   enzyme: sodium dodecyl sulfatase, encoded by yjcS (b4083); evidence: experimental, PMID 25066955
- a D-aminoacyl-[tRNA] + H2O => a D-amino acid + an uncharged tRNA + H+ (EC 3.1.1.96; RXN-15041)
   enzyme: D-tyrosyl-[tRNATyr] deacylase, encoded by dtd (b3887); Km glycyl-tRNAgly 1 µM; kcat glycyl-tRNAgly 10 /s; evidence: experimental, PMID 10383414, 10918062, 27224426
- RNase G degradation substrate mRNA + H2O => 2 mRNA fragments (EC 3.1.26.12; RXN0-6523)
   enzyme: ribonuclease, encoded by rng (b3247); evidence: experimental, PMID 11380618, 12450135, 11952897, 10722715
- pyridoxine 5'-phosphate + H2O => pyridoxine + phosphate (EC 3.1.3.74; RXN-14181; location: periplasmic space (sensu Gram-negative Bacteria))
   enzyme: pyridoxine-5'-phosphate phosphatase, encoded by phoA (b0383); evidence: experimental
- glycerophosphoglycerol + H2O => glycerol + sn-glycerol 3-phosphate + H+ (EC 3.1.4.46; RXN-14073)
   enzyme: glycerophosphoglycerol phosphodiesterase, encoded by ugpQ (b3449); cofactors: Mg2+; Km glycerophosphoglycerol 620 µM; kcat glycerophosphoglycerol 3.3 /s; evidence: experimental, PMID 18083802
- cyclic-AMP + H2O => H+ + AMP (EC 3.1.4.53; RXN0-5038)
   enzyme: cAMP phosphodiesterase, encoded by cpdA (b3032); cofactors: Fe2+; inhibited by phosphate; Km cyclic-AMP 500 µM; evidence: experimental, PMID 8810311, 4355491, 4325494, 7744829. Note: cGMP is not a substrate [PMID 4355491].
- a glycyl-[tRNAAla] + H2O => glycine + tRNAala + H+ (EC 3.1.1.96; RXN-19726)
   enzyme: glycyl-[tRNAAla] deacylase, encoded by dtd (b3887); evidence: experimental, PMID 28362257. Note: Dtd's active site architecture can efficiently edit mischarged Gly-tRNAAla species four orders of magnitude more efficiently than even AlaRS [PMID 28362257].
   enzyme: glycyl-[tRNAAla] deacylase, encoded by alaS (b2697); evidence: experimental, PMID 6117825. Note: AlaRS misactivates glycine and serine, but has a pre-transfer editing function, hydrolyzing the non-cognate amino acid before transfer to tRNAAla, and a post-transfer editing function that deacetylates mischarged tRNAAla [PMID 6117825, 12949076].  The central domain of AlaRS is the editing domain. The editing domain alone is able to specifically recognize mischarged tRNAAla, utilizing the same discriminator base pair within the tRNA as the aminoacylation domain [PMID 18172502].
- a 1-lyso-2-acyl-sn-glycero-3-phosphoethanolamine + H2O => a carboxylate + sn-glycero-3-phosphoethanolamine + H+ (EC 3.1.1.5; RXN-19311; location: periplasmic space (sensu Gram-negative Bacteria))
   enzyme: 2-acyl-lysophospholipase, encoded by pldA (b3821); evidence: experimental, PMID 2653433
   enzyme: 2-acyl lysophospholipase, encoded by pldB (b3825); evidence: experimental, PMID 3908447
- DNA with lesion + H2O => DNA without lesion (EC 3.1.25; RXN0-2621)
   enzyme: Nucleotide excision repair, encoded by uvrA (b4058) + uvrC (b1913) + uvrB (b0779); evidence: experimental
- an L-homoseryl-[tRNALys] + H2O => tRNAlys + L-homoserine + H+ (EC 3.1.1; RXN0-7434)
   enzyme: L-homoseryl-[tRNALys] deacylase, encoded by yeaK (b1787); evidence: experimental, PMID 25918376
- a 2'-deoxyribonucleoside 3'-monophosphate + H2O => a 2'-deoxynucleoside + phosphate (EC 3.1.3.34; DEOXYNUCLEOTIDE-3-PHOSPHATASE-RXN; location: periplasmic space (sensu Gram-negative Bacteria))
   enzyme: 2'-deoxyribonucleoside 3'-monophosphate phosphatase, encoded by aphA (b4055); evidence: experimental, PMID 16297670
- H2O + a phosphate monoester => an alcohol + phosphate (EC 3.1.3.2; ACID-PHOSPHATASE-RXN; location: periplasmic space (sensu Gram-negative Bacteria))
   enzyme: acid phosphatase / phosphotransferase, encoded by aphA (b4055); cofactors: Mg2+; activated by ethanol; inhibited by phosphate, EDTA, guanosine, a nucleoside, Ca2+, uridine; evidence: experimental, PMID 9011040, 16297670
- adenosine 2'-monophosphate + H2O => phosphate + adenosine (EC 3.1.3; RXN-14513; location: periplasmic space (sensu Gram-negative Bacteria))
   enzyme: 2'AMP phosphatase, encoded by phoA (b0383); evidence: experimental
- a nucleoside monophosphate + H2O => a nucleoside + phosphate (EC 3.1.3.2; RXN-14473; location: periplasmic space (sensu Gram-negative Bacteria))
   enzyme: nucleoside monophosphate phosphatase, encoded by aphA (b4055); evidence: experimental, PMID 16297670
- dUMP + H2O => 2'-deoxyuridine + phosphate (EC 3.1.3.89; RXN-14143)
   enzyme: dUMP phosphohydrolase, encoded by yfbR (b2291); cofactors: Co2+; Km dUMP 20 µM; kcat dUMP 0.23 /s; evidence: experimental, PMID 15489502
- a double stranded DNA + n H2O => n+1 5'-phosphooligonucleotide (EC 3.1.21.1; 3.1.21.1-RXN; location: periplasmic space (sensu Gram-negative Bacteria))
   enzyme: endonuclease I, encoded by endA (b2945); cofactors: Mg2+; inhibited by a tRNA; evidence: experimental, PMID 7867949, 14463751, 4991605, 4562396. Note: The enzyme was initially purified from E. coli B [PMID 14463751, 14463750, 4879164, 4589547].
- CMP + H2O => cytidine + phosphate (EC 3.1.3.91, 3.1.3.5; RXN-14026; location: periplasmic space (sensu Gram-negative Bacteria), cytosol)
   enzyme: CMP phosphatase, encoded by phoA (b0383); evidence: experimental
- a [DNA]-nucleotide-3'-phosphoglycolate + H2O => a 3'-hydroxy terminated DNA + 2-phosphoglycolate + H+ (EC 3.1.4; RXN-20429)
   enzyme: 3'-phosphodiesterase, encoded by xthA (b1749); evidence: experimental, PMID 6361028
- DNAn + n H2O => n 2'-deoxyribonucleoside 5'-monophosphate (EC 3.1.11; RXN0-4961)
   enzyme: 3' to 5' proofreading exonuclease, encoded by dnaQ (b0215); evidence: experimental, PMID 6393125
   enzyme: DNA polymerase, encoded by polB (b0060); evidence: experimental, PMID 1581388
   enzyme: 3' to 5' proofreading exonuclease, encoded by polA (b3863); cofactors: Mn2+; evidence: experimental, PMID 4890763
- a 2,3,4-saturated fatty acyl CoA + H2O => a 2,3,4-saturated fatty acid + coenzyme A + H+ (EC 3.1.2.20; THIOESTER-RXN; location: periplasmic space (sensu Gram-negative Bacteria))
   enzyme: acyl-CoA thioesterase, encoded by tesA (b0494); inhibited by diisopropyl fluorophosphate (irreversible); evidence: experimental, PMID 9070299. Note: The acyl-CoA thioesterase activity of TAP has been evaluated using a wide range of substrates. Km values have been determined for the following series of compounds, all in µM: hexanoyl-CoA (27.3), decanoyl-CoA (11.5), myristyl-CoA (6.4), palmityl-CoA (6.2), stearyl-CoA (7.7), arachidyl-CoA (9.9), palmitoleyl-CoA (4), oleyl-CoA (4), cis-Vaccenyl-CoA (4.6), oleyl-panthetheine (110), oleyl-ACP (3.8) [PMID 4554913]. A separate study returned a Km of 7.2 µM for palmitoyl-CoA and no detectable activity with decanoyl-CoA [PMID 9070299].
- an L-threonyl-[tRNAIle] + H2O => tRNAile + L-threonine + H+ (EC 3.1.1; RXN0-7431)
   enzyme: L-threonyl-[tRNAIle] deacylase, encoded by yeaK (b1787); evidence: experimental, PMID 25918376
- D-myo-inositol (2,5) bisphosphate + H2O => 1D-myo-inositol 2-monophosphate + phosphate (EC 3.1.3.62; RXN-17493; location: periplasm)
   enzyme: D-myo-inositol (2,5) bisphosphate phosphohydrolase, encoded by appA (b0980); evidence: experimental, PMID 11035187
- a seryl-[tRNAAla] + H2O => tRNAala + L-serine + H+ (EC 3.1.1; RXN-23961)
   enzyme: L-seryl-[tRNAAla] deacylase, encoded by alaS (b2697); evidence: experimental, PMID 21241052. Note: AlaRS misactivates glycine and serine, but has a pre-transfer editing function, hydrolyzing the non-cognate amino acid before transfer to tRNAAla, and a post-transfer editing function that deacetylates mischarged tRNAAla [PMID 6117825, 12949076].  The central domain of AlaRS is the editing domain. The editing domain alone is able to specifically recognize mischarged tRNAAla, utilizing the same discriminator base pair within the tRNA as the aminoacylation domain [PMID 18172502]. It deacylates misacylated Ser-tRNAAla with a kcat/KM of 6.6 x 10^5 M^-1 s^-1. The site-directed mutants Q584H, I667E, and C666A have decreased editing activity; interestingly, the C666A mutation is 1.7-fold more active on Ala-tRNAAla than on the mischarged Ser-tRNAAla [PMID 21241052].
- uridine 2'-monophosphate + H2O => uridine + phosphate (EC 3.1.3; RXN-14510; location: periplasmic space (sensu Gram-negative Bacteria))
   enzyme: 2'UMP phosphatase, encoded by phoA (b0383); evidence: experimental
- glycerophosphoserine + H2O => sn-glycerol 3-phosphate + L-serine + H+ (EC 3.1.4.46; RXN-14136)
   enzyme: glycerophosphoserine phosphodiesterase, encoded by ugpQ (b3449); cofactors: Mg2+; Km glycerophosphoserine 660 µM; kcat glycerophosphoserine 2.8 /s; evidence: experimental, PMID 18083802
- RNase II degradation substrate mRNA + n H2O => n nucleoside monophosphate (EC 3.1.13.1; 3.1.13.1-RXN)
   enzyme: exoribonuclease II, encoded by rnb (b1286); cofactors: Mg2+, Mn2+; activated by K+, ammonium; inhibited by EDTA, Na+ (noncompetitive); evidence: experimental, PMID 2417233. Note: The data from [PMID 14257598] are for the enzyme purified from E. coli B using poly(U) as substrate.
- an L-threonyl-[tRNALys] + H2O => tRNAlys + L-threonine + H+ (EC 3.1.1; RXN0-7429)
   enzyme: L-threonyl-[tRNALys] deacylase, encoded by yeaK (b1787); evidence: experimental, PMID 25918376
- phytate + H2O => D-myo-inositol (1,2,4,5,6)-pentakisphosphate + phosphate (EC 3.1.3.8; RXN0-1001; location: periplasmic space (sensu Gram-negative Bacteria))
   enzyme: 3-phytase, encoded by agp (b1002); Km phytate 540 µM; kcat phytate 12 /s; evidence: experimental, PMID 12455612. Note: The enzyme was shown to have a rather broad substrate specificity [PMID 12455612].
- α-D-mannose 1-phosphate + H2O => D-mannose + phosphate (EC 3.1.3; RXN-17725; location: periplasmic space (sensu Gram-negative Bacteria))
   enzyme: mannose 1-phosphate phosphatase, encoded by phoA (b0383); evidence: curator inference, PMID 13906598
- glycerone phosphate + H2O => dihydroxyacetone + phosphate (EC 3.1.3; RXN0-7249; location: cytosol, periplasmic space (sensu Gram-negative Bacteria))
   enzyme: glycerone phosphate phosphatase, encoded by phoA (b0383); evidence: curator inference, PMID 13906598
- an L-1-phosphatidyl-ethanolamine + H2O => a 1-lyso-2-acyl-sn-glycero-3-phosphoethanolamine + a fatty acid + H+ (EC 3.1.1.32; RXN0-6952; location: periplasmic space (sensu Gram-negative Bacteria))
   enzyme: phospholipase A1, encoded by pldA (b3821); cofactors: Ca2+; inhibited by hexadecanesulfonyl fluoride; evidence: experimental, PMID 2653433. Note: Phosphatidylethanolamine is the main phospholipid of E. coli membranes and is shown as the substrate in this reaction. Phosphatidylcholine (the official reactant in EC 3.1.1.32) is characteristic of eukaryotic membranes but is not a component of E. coli membranes (see [PMID 362151]).  With 1-palmitoyl-2-myristoyl-sn-glycero-3-phosphocholine as substrate phospholipase A1 activity > phospholipase A2 activity or 1-acyl-lysophospholipase activity > 2-acyl-lysophospholipase activity [PMID 2653433].
- H2O + 2-deoxy-D-glucose 6-phosphate => 2-deoxy-D-glucose + phosphate (EC 3.1.3.68; 3.1.3.68-RXN; location: cytosol, periplasmic space (sensu Gram-negative Bacteria))
   enzyme: 2-deoxyglucose-6-phosphate phosphatase, encoded by hxpB (b1727); cofactors: Mn2+; Km 2-deoxy-D-glucose 6-phosphate 610 µM; kcat 2-deoxy-D-glucose 6-phosphate 33 /s; evidence: experimental, PMID 16990279. Note: Kms for the alternative substrates are in the 2.5-4.7 mM range with Zn2+ as the cofactor [PMID 16990279].
   enzyme: 2-deoxy-D-glucose 6-phosphate phosphatase, encoded by phoA (b0383); evidence: curator inference, experimental, PMID 13906598, 1479338. Note: 2-deoxy-D-glucose 6-phosphate did not cause sugar phosphate toxicity upon overexpression of the UhpT sugar phosphate antiporter [PMID 1479338], indicating that PhoA is the likely route of 2-deoxy-D-glucose 6-phosphate use as a phosphorus source in Biolog assays.
- DNAn + H2O => DNAn + a 2'-deoxyribonucleoside 5'-monophosphate (EC 3.1.11.1; 3.1.11.1-RXN)
   enzyme: 3' → 5' ssDNA exonuclease, encoded by tatD (b4483); cofactors: Mg2+; evidence: experimental, PMID 25114049
   enzyme: exodeoxyribonuclease I, encoded by sbcB (b2011); evidence: experimental, PMID 14235546
   enzyme: 3' → 5' exodeoxyribonuclease, encoded by yqgF (b2949); evidence: experimental, PMID 26774489
   enzyme: exodeoxyribonuclease 3' → 5", encoded by yhbQ (b3155); evidence: experimental, PMID 26774489
- DNA containing a recognition site + H2O => DNA Cleaved at Recognition Site (EC 3.1.21; RXN0-2942)
   enzyme: type IV deoxyribonuclease, encoded by mcrA (b1159); evidence: experimental
- 2-hydroxycyclohepta-1,4,6-triene-1-carboxyl-CoA + H2O => 2-hydroxycyclohepta-1,4,6-triene-1-carboxylate + coenzyme A + H+ (EC 3.1.2; RXN0-7103)
   enzyme: 2-hydroxycyclohepta-1,4,6-triene-1-carboxyl-CoA thioesterase, encoded by paaY (b1400); Km 2-hydroxycyclohepta-1,4,6-triene-1-carboxyl-CoA 35 µM; evidence: experimental, PMID 22398448. Note: Thioesterase activity using a variety of substrates has been tested with the E. coli W enzyme. Acetoacetyl-CoA was the best substrate of the tested set [PMID 24983528].
- H2O + 2-phospho-D-glycerate => D-glycerate + phosphate (EC 3.1.3.20; PHOSPHOGLYCERATE-PHOSPHATASE-RXN; location: periplasmic space (sensu Gram-negative Bacteria))
   enzyme: phosphoglycerate phosphatase, encoded by phoA (b0383); evidence: experimental
- α-ribazole 5'-phosphate + H2O => α-ribazole + phosphate (EC 3.1.3.73; RXN-16788)
   enzyme: α-ribazole-5'-P phosphatase, encoded by cobC (b0638); evidence: computational
- RNase R degradation substrate RNA + n-1 H2O => n-2 nucleoside monophosphate + a diribonucleotide (EC 3.1.13; RXN0-7023)
   enzyme: RNase R, encoded by rnr (b4179); cofactors: Mg2+; activated by K+; evidence: experimental, PMID 11948193, 336626. Note: The Km for a poly(A) substrate is about 30 nM [PMID 11948193].
- an L-norvalyl-[tRNALeu] + H2O => tRNAleu + L-norvaline + H+ (EC 3.1.1; RXN-23952)
   enzyme: L-norvaline-tRNALeu deacylase, encoded by leuS (b0642); evidence: experimental, PMID 24935946. Note: Leucyl-tRNA synthetase (LeuRS) misactivates a wide array of amino acids in vitro [PMID 11541249]. However, studies with a mutant lacking an editing function suggested that nonstandard amino acids might be a greater threat to the LeuRS-dependent fidelity of protein synthesis than standard amino acids [PMID 17890314]. a study that involved kinetic, structural and in vivo approaches suggested that the prime biological function of LeuRS editing is to prevent mis-incorporation of the non-standard amino acid L-norvaline. A LeuRS editing-deficient E. coli strain grew normally in high concentrations of L-isoleucine, indicating that misacylation with isoleucine is not a significant problem. However, the strain did not grow well under oxygen deprivation conditions, when L-norvaline accumulates to substantial levels [PMID 24935946].
- 2'-deoxyguanosine 3'-monophosphate + H2O => 2'-deoxyguanosine + phosphate (EC 3.1.3.34; RXN-14525; location: periplasmic space (sensu Gram-negative Bacteria))
   enzyme: 2'-deoxyguanosine 3'-monophosphate phosphatase, encoded by aphA (b4055); Km 2'-deoxyguanosine 3'-monophosphate 1.6 µM; evidence: experimental, PMID 16297670
- (S)-3-hydroxybutanoyl-CoA + H2O => (S)-3-hydroxybutanoate + coenzyme A + H+ (EC 3.1.2; RXN-14251)
   enzyme: (S)-3-hydroxybutanoyl-CoA thioesterase, encoded by tesB (b0452); evidence: experimental, PMID 19304817, 17609944
- an alpha-deoxyadenosine in DNA + H2O => a 5'-alpha-deoxyadenosine-5-phosphate-[DNA] + a 3'-hydroxy terminated DNA (EC 3.1.21; RXN-21308)
   enzyme: endonuclease IV, encoded by nfo (b2159); evidence: experimental, PMID 7516707
- cytidine 2',3'-cyclic monophosphate + H2O => cytidine-3'-monophosphate + H+ (EC 3.1.4.16; RXN-14112; location: periplasmic space (sensu Gram-negative Bacteria))
   enzyme: cytidine 2',3'-cyclic phosphodiesterase, encoded by cpdB (b4213); evidence: computational, PMID 6251162
- an L-alanyl-[tRNAPro] + H2O => tRNApro + L-alanine + H+ (EC 3.1.1; RXN-21072)
   enzyme: L-alanyl-[tRNAPro] deacetylase, encoded by proS (b0194); evidence: experimental, PMID 10922054. Note: ProRS misactivates alanine, but has both a pre-transfer editing function, hydrolyzing the non-cognate amino acid before transfer to tRNAPro, and a post-transfer editing function that deacetylates mischarged Ala-tRNAPro [PMID 10922054]. Pre-transfer editing is not stimulated by the addition of tRNAPro [PMID 10922054] and does not require a separate editing domain [PMID 16864571]. Pre-transfer editing by itself is not sufficient to prevent formation of Ala-tRNAPro; the enzyme's selectivity for proline over alanine is 2000-fold [PMID 18180290].
- a 3'-phosphomononucleotide + H2O => a ribonucleoside + phosphate (EC 3.1.3.6; 3-NUCLEOTID-RXN; location: periplasmic space (sensu Gram-negative Bacteria), cytosol)
   enzyme: nucleoside 3'-monophosphate phosphatase, encoded by aphA (b4055); evidence: experimental, PMID 16297670
   enzyme: 3'-nucleotidase, encoded by umpG (b2744); cofactors: Mn2+, Mg2+, Ni2+, Co2+; evidence: experimental, PMID 15489502
   enzyme: 3'-nucleotidase, encoded by cpdB (b4213); activated by Co2+; inhibited by Zn2+, EDTA, Cu2+, potassium cyanide, a ribonucleic acid; evidence: computational, experimental, PMID 6251162
- D-gluconate 6-phosphate + H2O => D-gluconate + phosphate (EC 3.1.3; RXN0-5185; location: periplasmic space (sensu Gram-negative Bacteria), cytosol)
   enzyme: 6-phosphogluconate phosphatase, encoded by yieH (b3715); cofactors: Mg2+; Km D-gluconate 6-phosphate 2200 µM; evidence: experimental, PMID 16990279. Note: The Km for phosphoenolpyruvate is 2.9 mM [PMID 16990279].
   enzyme: gluconate 6-phosphate phosphatase, encoded by phoA (b0383); evidence: curator inference, PMID 13906598
- H2O + glycerol 2-phosphate => phosphate + glycerol (EC 3.1.3.19; GLYCEROL-2-PHOSPHATASE-RXN; location: periplasmic space (sensu Gram-negative Bacteria), cytosol)
   enzyme: glycerol-2-phosphate phosphatase, encoded by phoA (b0383); evidence: experimental
   enzyme: glycerol-2-phosphatase, encoded by suhB (b2533); cofactors: Mg2+; evidence: experimental, PMID 8002619, 10747806
- an L-seryl-[tRNAThr] + H2O => tRNAthr + L-serine + H+ (EC 3.1.1; RXN-23948)
   enzyme: L-seryl-[tRNAThr] deacylase, encoded by thrS (b1719); evidence: experimental, PMID 1136973. Note: L-serine is activated by ThrRS at rates similar to threonine, but in the absence of tRNA the seryl-adenylate is hydrolyzed by pre-transfer editing. When tRNA is present, seryl transfer to tRNA is only 2-fold slower than threonyl transfer [PMID 20504770]. The N-terminal domain of ThrRS contains a post-transfer editing function that is able to deacylate mischarged Ser-tRNAThr [PMID 11136973, 15525511].
- RNase II poly-A substrate mRNA + n H2O => RNase II substrate with no poly-A tail + n AMP (EC 3.1.13.1; RXN0-6524)
   enzyme: exoribonuclease II, encoded by rnb (b1286); cofactors: Mg2+; activated by K+; inhibited by EDTA; evidence: experimental, PMID 7534403. Note: The data from [PMID 11948193] are for the enzyme purified from E. coli K-12 using poly(A) as substrate.
